hybrid sensor kinase (PA1611)

Organism: Pseudomonas aeruginosa PAO1
Location: Cytoplasmic Membrane
General function: signal transduction, phosphorylation, phosphorelay signal transduction system
Specific function: phosphorelay sensor kinase activity, signal transducer activity, transferase activity, transferring phosphorus-containing groups